Prostaglandin F2-alpha receptor (gene PTGFR, UniProt P37289, BMDBP01629)

Organism: Bos taurus
Type: enzyme
General function: Involved in prostaglandin F receptor activity
Specific function: Receptor for prostaglandin F2-alpha (PGF2-alpha). The activity of this receptor is mediated by G proteins which activate a phosphatidylinositol-calcium second messenger system. Initiates luteolysis in the corpus luteum (By similarity).

Associated metabolites:
Progesterone